RRAGA: innate immunity interactions
Curated in InnateDB. Organism: Homo sapiens.

RPTOR interacts with RRAGA (physical association). anti tag coimmunoprecipitation, kidney cell line, PMID 18497260; affinity chromatography technology, PMID 21816923; affinity chromatography technology, PMID 18497260; affinity chromatography technology, PMID 23184942